Ligand: 7a-Hydroxy-5b-cholanic acid
Organism: Homo sapiens

Receptors in cell-cell communication lists:
- NR1H4 (Bile acid receptor): listed by MetaLinksDB; metabolite binding; score 316